Doxorubicin
KEGG compound C01661
Also called: Adriamycin

## Properties
- Formula: C27H29NO11
- Exact mass: 543.1741
- Mol weight: 543.52

## Reactions
- Daunorubicin + NADPH + H+ + Oxygen <=> Doxorubicin + NADP+ + H2O (R06690, EC 1.14.13.181)

## Pathways
- Biosynthesis of type II polyketide products (map01057)
- Biosynthesis of secondary metabolites (map01110)

## Classification
- Compounds with biological roles > Antibiotics > Polyketides and nonribosomal peptides > Other polyketides
- Lipids > PK  Polyketides > PK13 Aromatic polyketides > PK1305 Anthracyclinones
- Secondary metabolites in pathway maps [br08011.html] > Biosynthetic pathways and modules of secondary metabolites

## Comment
- Same as: D03899

## Cross-references
- CAS: 23214-92-8
- PubChem: 4809
- ChEBI: 28748
- LIPIDMAPS: LMPK13050001
- PDB-CCD: DM2[PDBj]
- J-GLOBAL: J3.792C
